Pathway figure: Autoimmunity and autoinflammation: A systems view on signaling pathway dysregulation profiles.
Paper: Autoimmunity and autoinflammation: A systems view on signaling pathway dysregulation profiles. Arsen Arakelyan, et al. PLoS One. 2017;12(11):e0187572. PMC5669448, F4
Possible Homo sapiens genes, matched automatically to the figure's text: HLA-DRB1, PSTPIP1, CAPS, MVK

Caption: The pink (left) and blue (right) background indicate the two clusters of disease obtained by spot-similarity analysis. The sinks in each spot were annotated with Webgestalt and REVIGO programs to reveal associated GO term and summarize them with non-redundant descriptors.
